Organism: Rattus norvegicus (Rat)

Member: N-acetylglucosamine-6-phosphate deacetylase, gene Amdhd2, UniProt Q5BJY6, EC 3.5.1.25
  N-acetyl-D-glucosamine 6-phosphate + H2O = D-glucosamine 6-phosphate + acetate [RHEA:22936]
  Cofactors: a divalent metal cation
  Function: Hydrolyzes the N-glycolyl group from N-glycolylglucosamine 6-phosphate (GlcNGc-6-P) in the N-glycolylneuraminic acid (Neu5Gc) degradation pathway.
  Evidence for the pathway: by similarity
Member: N-acetyl-D-glucosamine kinase, gene Nagk, UniProt P81799, EC 2.7.1.59, 2.7.1.-, 2.7.1.60
  N-acetyl-D-glucosamine + ATP => N-acetyl-D-glucosamine 6-phosphate + ADP + H(+) [RHEA:17417] PMID:9523722
  aldehydo-N-acetyl-D-mannosamine + ATP => aldehydo-N-acetyl-D-mannosamine 6-phosphate + ADP + H(+) [RHEA:25253]
  N-acetyl-D-muramoyl-L-alanyl-D-isoglutamine + ATP => 6-O-phospho-N-acetyl-D-muramoyl-L-alanyl-D-isoglutamine + ADP + H(+) [RHEA:75935]
  Regulation: Inhibited by the cysteine modifiers iodoacetamide, N-ethylmaleimide and 5,5'-dithiobis(2-nitrobenzoic acid).
  Evidence for the pathway: by similarity
Member: N-acetylneuraminate lyase, gene Npl, UniProt Q66H59, EC 4.1.3.3
  aceneuramate = aldehydo-N-acetyl-D-mannosamine + pyruvate [RHEA:23296]
  Location: Cytoplasm
  Evidence for the pathway: by similarity
Member: N-acylglucosamine 2-epimerase, gene Renbp, UniProt P51607, EC 5.1.3.8
  an N-acyl-D-glucosamine <=> an N-acyl-D-mannosamine [RHEA:19033]
  Evidence for the pathway: by similarity

Pathway: N-acetylneuraminate degradation (amino-sugar metabolism) in Rattus norvegicus (Rat).
